L-isoleucine degradation in Homo sapiens (Human)

Class: Amino-acid degradation

Member: Short/branched chain specific acyl-CoA dehydrogenase, mitochondrial, gene ACADSB, UniProt P45954, EC 1.3.8.1, 1.3.8.5
  a short-chain 2,3-saturated fatty acyl-CoA + oxidized [electron-transfer flavoprotein] + H(+) => a short-chain (2E)-enoyl-CoA + reduced [electron-transfer flavoprotein] [RHEA:47196] PMID:12855692, PMID:21237683, PMID:7698750
  2-methylbutanoyl-CoA + oxidized [electron-transfer flavoprotein] + H(+) => (2E)-2-methylbut-2-enoyl-CoA + reduced [electron-transfer flavoprotein] [RHEA:43780] PMID:10832746, PMID:21430231
  (2S)-2-methylbutanoyl-CoA + oxidized [electron-transfer flavoprotein] + H(+) => (2E)-2-methylbut-2-enoyl-CoA + reduced [electron-transfer flavoprotein] [RHEA:48256] PMID:11013134, PMID:12855692, PMID:7698750
  (2R)-2-methylbutanoyl-CoA + oxidized [electron-transfer flavoprotein] + H(+) => ethylacryloyl-CoA + reduced [electron-transfer flavoprotein] [RHEA:65296]
  2-methylpropanoyl-CoA + oxidized [electron-transfer flavoprotein] + H(+) => 2-methylpropenoyl-CoA + reduced [electron-transfer flavoprotein] [RHEA:44180] PMID:7698750
  2-methylhexanoyl-CoA + oxidized [electron-transfer flavoprotein] + H(+) => 2-methylhexenoyl-CoA + reduced [electron-transfer flavoprotein] [RHEA:48272] PMID:7698750
  valproyl-CoA + oxidized [electron-transfer flavoprotein] + H(+) => (2E)-2-propylpent-2-enoyl-CoA + reduced [electron-transfer flavoprotein] [RHEA:65344] PMID:8660691
  butanoyl-CoA + oxidized [electron-transfer flavoprotein] + H(+) => (2E)-butenoyl-CoA + reduced [electron-transfer flavoprotein] [RHEA:24004] PMID:21237683, PMID:7698750
  hexanoyl-CoA + oxidized [electron-transfer flavoprotein] + H(+) => (2E)-hexenoyl-CoA + reduced [electron-transfer flavoprotein] [RHEA:43464] PMID:12855692, PMID:21237683, PMID:7698750
  Cofactors: FAD
  Regulation: Competitively inhibited by valproyl-CoA.
  Location: Mitochondrion matrix
  Evidence for the pathway: experimental (PMID:11013134)
Member: 3-hydroxyacyl-CoA dehydrogenase type-2, gene HSD17B10, UniProt Q99714, EC 1.1.1.35, 1.1.1.62, 1.1.1.239, 1.1.1.178, 1.1.1.53, 1.1.1.159
  a (3S)-3-hydroxyacyl-CoA + NAD(+) <=> a 3-oxoacyl-CoA + NADH + H(+) [RHEA:22432] PMID:10600649, PMID:12917011, PMID:25925575, PMID:26950678, PMID:9553139
  (2S,3S)-3-hydroxy-2-methylbutanoyl-CoA + NAD(+) => 2-methyl-3-oxobutanoyl-CoA + NADH + H(+) [RHEA:13281] PMID:18996107, PMID:19706438, PMID:20077426
  testosterone + NAD(+) => androst-4-ene-3,17-dione + NADH + H(+) [RHEA:14929] PMID:12917011
  17beta-hydroxy-5alpha-androstan-3-one + NADH + H(+) => 5alpha-androstane-3alpha,17beta-diol + NAD(+) [RHEA:42004] PMID:12917011
  17beta-estradiol + NAD(+) => estrone + NADH + H(+) [RHEA:24612] PMID:10600649, PMID:12917011
  cholate + NAD(+) => 3alpha,12alpha-dihydroxy-7-oxo-5beta-cholanate + NADH + H(+) [RHEA:19409] PMID:12917011
  (3S)-3-hydroxybutanoyl-CoA + NAD(+) <=> acetoacetyl-CoA + NADH + H(+) [RHEA:30799] PMID:10600649, PMID:12917011, PMID:9553139, PMID:25925575
  (3S)-hydroxyoctanoyl-CoA + NAD(+) <=> 3-oxooctanoyl-CoA + NADH + H(+) [RHEA:31195] PMID:9553139
  (3S)-hydroxyhexadecanoyl-CoA + NAD(+) <=> 3-oxohexadecanoyl-CoA + NADH + H(+) [RHEA:31159] PMID:9553139
  17beta-hydroxy-5alpha-androstan-3-one + NAD(+) => 5alpha-androstan-3,17-dione + NADH + H(+) [RHEA:41992] PMID:12917011
  5alpha-pregnan-20beta-ol-3-one + NAD(+) => 5alpha-pregnane-3,20-dione + NADH + H(+) [RHEA:42008] PMID:12917011
  3alpha-hydroxy-5alpha-pregnan-20-one + NAD(+) => 5alpha-pregnane-3,20-dione + NADH + H(+) [RHEA:41980] PMID:19706438, PMID:28888424
  cortisone + NAD(+) => 17alpha-hydroxypregn-4-en-3,11,20-trione-21-al + NADH + H(+) [RHEA:42016] PMID:12917011
  11-dehydrocorticosterone + NAD(+) => pregn-4-ene-3,11,20,21-tetraone + NADH + H(+) [RHEA:42020] PMID:12917011
  cortisol + NAD(+) => 11beta,17alpha-dihydroxypregn-4-ene-3,20,21-trione + NADH + H(+) [RHEA:42012] PMID:12917011
  chenodeoxycholate + NAD(+) => 7-oxolithocholate + NADH + H(+) [RHEA:42036] PMID:12917011
  ursodeoxycholate + NAD(+) => 7-oxolithocholate + NADH + H(+) [RHEA:42028] PMID:12917011
  3beta,7beta-dihydroxy-5beta-cholan-24-oate + NAD(+) => 3beta-hydroxy-7-oxo-5beta-cholan-24-oate + NADH + H(+) [RHEA:42024] PMID:12917011
  Regulation: The phospholipase C-like activity toward cardiolipin is inhibited by amyloid-beta peptide.
  Location: Mitochondrion. Mitochondrion matrix, mitochondrion nucleoid
  Evidence for the pathway: experimental (PMID:19706438)
